Regulog: Nur - Streptomycetaceae
Species: Streptomycetaceae
Database: RegPrecise 3
Biological process: Nickel homeostasis
Effector: Nickel ion, (Ni2+)
Regulator family: FUR
Regulator type: Transcription factor
Genomes: Streptomyces coelicolor A3(2) (9 genes); Streptomyces avermitilis MA-4680 (4 genes); Streptomyces griseus subsp. griseus NBRC 13350 (6 genes); Streptomyces scabiei 87.22 (4 genes)
Most common sites: CTTGCGAACGAGTTGCAAC, ATTGCGAGTGATGTGCAAT, GTTGCAAGGCTTTTGCAAT, CTTGCAAGCACTTTGCAAT, CTTGCAAGGCATTCGCAAC, ATTGCACACTGTTCGCAAT

Regulated gene orthologs, most conserved first:
- sodF (Superoxide dismutase [Fe-Zn] (EC 1.15.1.1), nickel-independent isozyme): 4 of 4 genomes (SCO2633, SAV_5413, SGR_4906, SCAB_59731)
- nikMN (Substrate-specific component NikM of nickel ECF transporter / Additional substrate-specific component NikN of nickel ECF transporter): 3 of 4 genomes (SCO3159, SAV_3606, SCAB_53361)
- nikiQ (Transmembrane component NikQ of energizing module of nickel ECF transporter): 3 of 4 genomes (SCO3160, SAV_3607, SCAB_53371)
- nikO (ATPase component NikO of energizing module of nickel ECF transporter): 3 of 4 genomes (SCO3161, SAV_3608, SCAB_53381)
- nikA (Nickel ABC transporter, periplasmic nickel-binding protein nikA2 (TC 3.A.1.5.3)): 2 of 4 genomes (SCO6451, SGR_498)
- nikB (Nickel ABC transporter, inner membrane component nikB): 2 of 4 genomes (SCO6452, SGR_497)
- nikC (Nickel ABC transporter, inner membrane component nikC): 2 of 4 genomes (SCO6453, SGR_496)
- nikD (Nickel ABC transporter, ATP-binding protein component nikD): 2 of 4 genomes (SCO6454, SGR_495)
- nikE (Nickel ABC transporter, ATP-binding protein component nikE): 2 of 4 genomes (SCO6455, SGR_494)
